EC 3.4.24.59: mitochondrial intermediate peptidase (BRENDA)
Reaction: release of an N-terminal octapeptide as second stage of processing of some proteins imported into the mitochondrion
Class: Hydrolases > Acting on peptide bonds (peptidases) > Metalloendopeptidases
Synonyms: Proteinase, mitochondrial intermediate precursor-processing, MIP, OCT1, MIP1, mitochondrial intermediate peptidase, Icp55, MIPEP, hMIP, octapeptidyl aminopeptidase 1, At1g09300

Protein:
- Rattus norvegicus, Saccharomyces cerevisiae, Homo sapiens, Mus musculus, Schizophyllum commune, Amylostereum areolatum [Isaya 1992a, Isaya 1992b, Isaya 1994, Isaya 1995, Kalousek 1992, Isaya 2004, Hervouet 2006, van der Nest 2008, Marcondes 2010, Lee 2011, Voegtle 2011, Teixeira 2013, Marcondes 2015]
- various strains; Saccharomyces cerevisiae [Branda 1995]
- ICP55 (F4HZG9) (ecotype Columbia-0); Arabidopsis thaliana [Huang 2015]
- ICP55 (W6HYK5); Arabidopsis thaliana [Carrie 2015]
- Tb10.6k15.0490 (Q389Z4); Trypanosoma brucei [Pena-Diaz 2018]

Natural substrates and products:
- cytochrome c oxidase 4 precursor protein + H2O -> mature cytochrome c oxidase + propeptide (enzyme inhibition leads to prevention of the normal processing of the precursor of cytochrome c oxidase, i.e. COX, subunit 4 and induced COX degradation, overview); Homo sapiens [Hervouet 2006]
- frataxin + H2O -> ?; Rattus norvegicus [Teixeira 2013]
- Mitochondrial intermediate proteins + H2O -> ?; Arabidopsis thaliana, Homo sapiens [Carrie 2015, Marcondes 2015]
- Precursor proteins that have already been processed by mitochondrial processing peptidase + H2O -> ?; Saccharomyces cerevisiae [Branda 1995]
- Precursor proteins that have already been processed by mitochondrial processing peptidase + H2O -> ? (a new component of the yeast mitochondrial import machinery); Saccharomyces cerevisiae [Isaya 1994]
- Precursor proteins that have already been processed by mitochondrial processing peptidase + H2O -> ? (required step for a subgroup of nuclear-encoded mitochondrial precursors); Rattus norvegicus [Isaya 1992b]
- serine hydroxymethyltransferase + H2O -> ? (maturation of serine hydroxymethyltransferase by ICP55 involves breaking an aminoterminal diserine and appears to destabilize rather than stabilize this enzyme); Arabidopsis thaliana [Huang 2015]

Substrates and products:
- enzyme is involved in two-step processing of mitochondrial protein precursors; Homo sapiens, Saccharomyces cerevisiae [Isaya 2004]
- isoform ICP55 has a consensus cleavage motif of RX(F/Y/I/L)*(S/A)(S/T); Arabidopsis thaliana [Carrie 2015]
- 51 kDa subunit of complex I + H2O -> ? (substrate of isoform ICP55); Arabidopsis thaliana [Carrie 2015]
- ABC transporter of the mitochondrion 1 + H2O -> ? (substrate of isoform ICP55); Arabidopsis thaliana [Carrie 2015]
- Abz-FQTKVAAK(Dnp)-NH2 + H2O -> Abz-FQ + TKVAAK(Dnp)-NH2; Homo sapiens [Marcondes 2015]
- Abz-FRSGQPLQNKVQLQ-ED(Dnp) + H2O -> Abz-FRSGQPLQ + NKVQLQ-ED(Dnp); Homo sapiens [Marcondes 2015]
- Abz-FSSKTTVK(Dnp)-NH2 + H2O -> Abz-FS + SKTTVK(Dnp)-NH2; Homo sapiens [Marcondes 2015]
- Abz-GFSPFRQ-EDDnp + H2O -> Abz-GF + SPFRQ-EDDnp; Homo sapiens [Marcondes 2010]
- Abz-IKQSSLLK(Dnp)-NH2 + H2O -> Abz-IKQ + SSLLK(Dnp)-NH2; Homo sapiens [Marcondes 2015]
- Abz-MTAALKTK(Dnp)-NH2 + H2O -> Abz-MT + AALK + TK(Dnp)-NH2; Homo sapiens [Marcondes 2015]
- Abz-NLMKKSTK(Dnp)-NH2 + H2O -> Abz-NLM + KKSTK(Dnp)-NH2; Homo sapiens [Marcondes 2015]
- Abz-QPLANKVQ-ED(Dnp) + H2O -> Abz-QPLA + NKVQ-ED(Dnp); Homo sapiens [Marcondes 2015]
- Abz-QPLQAKVQ-ED(Dnp) + H2O -> Abz-QPLQ + AKVQ-ED(Dnp); Homo sapiens [Marcondes 2015]
- Abz-QPLQNKVQ-ED(Dnp) + H2O -> Abz-QPLQ + NKVQ-ED(Dnp); Homo sapiens [Marcondes 2015]
- Abz-RPPGFSPFRQ-EDDnp + H2O -> Abz-RPPGF + SPFRQ-EDDnp; Homo sapiens [Marcondes 2010]
- Abz-TTKLKAAK(Dnp)-NH2 + H2O -> Abz-TTKL + L-Lys + L-Ala + AK(Dnp)-NH2; Homo sapiens [Marcondes 2015]
- Abz-VAAQTKTK(Dnp)-NH2 + H2O -> Abz-VAA + QTKTK(Dnp)-NH2; Homo sapiens [Marcondes 2015]
- Abz-VISSRLEK(Dnp)-NH2 + H2O -> Abz-VIS + SRLEK(Dnp)-NH2; Homo sapiens [Marcondes 2015]
- Abz-VRNFRSGQPLQNKVQ-ED(Dnp) + H2O -> Abz-VRNFRSGQPLQ + NKVQ-ED(Dnp); Homo sapiens [Marcondes 2015]
- Abz-WTTGGKAK(Dnp)-NH2 + H2O -> Abz-WT + TGGKAK(Dnp)-NH2; Homo sapiens [Marcondes 2015]
- alanine aminotransferase + H2O -> ? (substrate of isoform ICP55); Arabidopsis thaliana [Carrie 2015]
- alanine aminotransferase 2 + H2O -> ? (substrate of isoform ICP55); Arabidopsis thaliana [Carrie 2015]
- alanine:glyoxylate aminotransferase 3 + H2O -> ? (substrate of isoform ICP55); Arabidopsis thaliana [Carrie 2015]
- aldehyde dehydrogenase 2B + H2O -> ? (substrate of isoform ICP55); Arabidopsis thaliana [Carrie 2015]
- aldehyde dehydrogenase 6B + H2O -> ? (substrate of isoform ICP55); Arabidopsis thaliana [Carrie 2015]
- alpha/beta-hydrolases superfamily protein + H2O -> ? (substrate of isoform ICP55); Arabidopsis thaliana [Carrie 2015]
- alternative oxidase 1D + H2O -> ? (substrate of isoform ICP55); Arabidopsis thaliana [Carrie 2015]
- arginase + H2O -> ? (substrate of isoform ICP55); Arabidopsis thaliana [Carrie 2015]
- ascorbate peroxidase + H2O -> ? (substrate of isoform ICP55); Arabidopsis thaliana [Carrie 2015]
- ATP synthase beta + H2O -> ? (substrate of isoform ICP55); Arabidopsis thaliana [Carrie 2015]
- ATP-dependent caseinolytic protease + H2O -> ? (substrate of isoform ICP55); Arabidopsis thaliana [Carrie 2015]
- B13 NADH complex protein + H2O -> ? (substrate of isoform OCT1); Arabidopsis thaliana [Carrie 2015]
- bradykinin + H2O -> ?; Homo sapiens [Marcondes 2010]
- coenzyme Q 3 + H2O -> ? (substrate of isoform ICP55); Arabidopsis thaliana [Carrie 2015]
- cofactor of nitrate reductase + H2O -> ? (substrate of isoform ICP55); Arabidopsis thaliana [Carrie 2015]
- copper ion binding protein + H2O -> ? (substrate of isoform ICP55); Arabidopsis thaliana [Carrie 2015]
- cytochrome c oxidase 4 precursor protein + H2O -> mature cytochrome c oxidase + propeptide (identification of the MIP recognition site, overview); Homo sapiens [Hervouet 2006]
- dihydrolipoamide acetyltransferase + H2O -> ? (substrate of isoform ICP55); Arabidopsis thaliana [Carrie 2015]
- dihydrolipoamide succinyltransferase + H2O -> ? (substrate of isoform ICP55); Arabidopsis thaliana [Carrie 2015]
- electron transfer flavoprotein alpha + H2O -> ? (substrate of isoform ICP55); Arabidopsis thaliana [Carrie 2015]
- FAD-linked oxidases family protein + H2O -> ? (substrate of isoform ICP55); Arabidopsis thaliana [Carrie 2015]
- FTSH protease 4 + H2O -> ? (substrate of isoform ICP55); Arabidopsis thaliana [Carrie 2015]
- fumarase 1 + H2O -> ? (substrate of isoform ICP55); Arabidopsis thaliana [Carrie 2015]
- glutamate tRNA synthetase + H2O -> ? (substrate of isoform ICP55); Arabidopsis thaliana [Carrie 2015]
- glutathione reductase + H2O -> ? (substrate of isoform ICP55); Arabidopsis thaliana [Carrie 2015]
- HSP60 + H2O -> ? (substrate of isoform ICP55); Arabidopsis thaliana [Carrie 2015]
- Hsp60-3 + H2O -> ? (substrate of isoform ICP55); Arabidopsis thaliana [Carrie 2015]
- Hsp70-1 + H2O -> ? (substrate of isoform ICP55); Arabidopsis thaliana [Carrie 2015]
- Hsp70-2 + H2O -> ? (substrate of isoform ICP55); Arabidopsis thaliana [Carrie 2015]
- iron-sulfur cluster biosynthesis family protein + H2O -> ? (substrate of isoform ICP55); Arabidopsis thaliana [Carrie 2015]
- isopentenyl diphosphate isomerase + H2O -> ? (substrate of isoform ICP55); Arabidopsis thaliana [Carrie 2015]
- lactate/malate dehydrogenase family protein + H2O -> ? (substrate of isoform ICP55); Arabidopsis thaliana [Carrie 2015]
- lipoamide dehydrogenase 2 + H2O -> ? (substrate of isoform ICP55); Arabidopsis thaliana [Carrie 2015]
- methylenetetrahydrofolate reductase family protein + H2O -> ? (substrate of isoform ICP55); Arabidopsis thaliana [Carrie 2015]
- mitochondrial acyl carrier protein 1 + H2O -> ? (substrate of isoform ICP55); Arabidopsis thaliana [Carrie 2015]
- mitochondrial acyl carrier protein 2 + H2O -> ? (substrate of isoform ICP55); Arabidopsis thaliana [Carrie 2015]
- mitochondrial acyl carrier protein 3 + H2O -> ? (substrate of isoform ICP55); Arabidopsis thaliana [Carrie 2015]
- mitochondrial glycoprotein family protein + H2O -> ? (substrate of isoform ICP55); Arabidopsis thaliana [Carrie 2015]
- Mitochondrial intermediate proteins + H2O -> ?; Rattus norvegicus [Isaya 1992b, Kalousek 1992]
- Mitochondrial intermediate proteins + H2O -> ? (respiratory components, including subunits of electron transport chain and tricarboxylic acid cycle enzymes, and components of the mitochondrial genetic machinery, including ribosomal proteins, translation factors, and proteins required for mitochondrial DNA metabolism); Saccharomyces cerevisiae [Branda 1995]
- Mitochondrial intermediate proteins + H2O -> ? (with the amino-terminal octapeptide Phe/Ile/Leu-Xaa-Xaa-Ser/Thr/Gly-Xaa-Xaa-Xaa-Xaa); Rattus norvegicus, Saccharomyces cerevisiae [Isaya 1995, Branda 1995]
- mitochondrial RNA helicase 2 + H2O -> ? (substrate of isoform OCT1); Arabidopsis thaliana [Carrie 2015]
- monodehydroascorbate reductase 6 + H2O -> ? (substrate of isoform ICP55); Arabidopsis thaliana [Carrie 2015]
- MPP beta + H2O -> ? (substrate of isoform ICP55); Arabidopsis thaliana [Carrie 2015]
- NAD(P)-binding Rossmann-fold superfamily protein + H2O -> ? (substrate of isoform ICP55); Arabidopsis thaliana [Carrie 2015]
- NADH-ubiquinone oxidoreductase-related protein + H2O -> ? (substrate of isoform ICP55); Arabidopsis thaliana [Carrie 2015]
- NADPH-dependent thioredoxin reductase B + H2O -> ? (substrate of isoform ICP55); Arabidopsis thaliana [Carrie 2015]
- Notch receptor + H2O -> ? (Notch is proteolysed at the S5 site which is 8 amino acids downstream of the S3 site, generating a DELTA NICD (Notch intracellular domain) fragment); Homo sapiens [Lee 2011]
- nuclear-encoded CLP protease P7 + H2O -> ? (substrate of isoform ICP55); Arabidopsis thaliana [Carrie 2015]
- O-acetylserine (thiol) lyase isoform C + H2O -> ? (substrate of isoform ICP55); Arabidopsis thaliana [Carrie 2015]
- octapeptide from the mitochondrial processing peptidase-generated N-terminus in the substrate proteins + H2O -> ?; Rattus norvegicus [Teixeira 2013]
- Oxa1 + H2O -> ? (substrate of isoform ICP55); Arabidopsis thaliana [Carrie 2015]
- pentatricopeptide repeat protein + H2O -> ? (substrate of isoform ICP55); Arabidopsis thaliana [Carrie 2015]
- peroxiredoxin IIF + H2O -> ? (substrate of isoform ICP55); Arabidopsis thaliana [Carrie 2015]
- phenylalanyl-tRNA synthetase + H2O -> ? (substrate of isoform ICP55); Arabidopsis thaliana [Carrie 2015]
- polyketide + H2O -> ? (substrate of isoform ICP55); Arabidopsis thaliana [Carrie 2015]
- primosome PriB/single-strand DNA-binding protein + H2O -> ? (substrate of isoform ICP55); Arabidopsis thaliana [Carrie 2015]
- proteinaceous RNase P1 + H2O -> ? (substrate of isoform OCT1); Arabidopsis thaliana [Carrie 2015]
- Proteins with the octapeptide Phe-Xaa-Xaa-Ser-Xaa-Xaa-Xaa-Xaa at the amino termini + H2O -> Protein + Phe-Xaa-Xaa-Ser-Xaa-Xaa-Xaa-Xaa (amino-terminal octapeptide can be cleaved only within the structural context of twice-cleaved precursors); Rattus norvegicus [Isaya 1992a]
- radical SAM superfamily protein + H2O -> ? (substrate of isoform ICP55); Arabidopsis thaliana [Carrie 2015]
- ribosomal protein L3 + H2O -> ? (substrate of isoform ICP55); Arabidopsis thaliana [Carrie 2015]
- Rieske iron sulfur protein from complex III + H2O -> ? (substrate of isoform OCT1); Arabidopsis thaliana [Carrie 2015]
- rubredoxin-like superfamily protein + H2O -> ? (substrate of isoform ICP55); Arabidopsis thaliana [Carrie 2015]
- S-adenosyl-L-methionine-dependent methyltransferase + H2O -> ? (substrate of isoform ICP55); Arabidopsis thaliana [Carrie 2015]
- succinate dehydrogenase 1-1 + H2O -> ? (substrate of isoform ICP55); Arabidopsis thaliana [Carrie 2015]
- succinyl-CoA ligase + H2O -> ? (substrate of isoform ICP55); Arabidopsis thaliana [Carrie 2015]
- succinyl-CoA ligase alpha subunit + H2O -> ? (substrate of isoform ICP55); Arabidopsis thaliana [Carrie 2015]
- transketolase family protein + H2O -> ? (substrate of isoform ICP55); Arabidopsis thaliana [Carrie 2015]
- translation elongation factor Ts + H2O -> ? (substrate of isoform ICP55); Arabidopsis thaliana [Carrie 2015]
- UDP-3-O-acyl N-acetylglycosamine deacetylase + H2O -> ? (substrate of isoform ICP55); Arabidopsis thaliana [Carrie 2015]
- valyl-tRNA synthetase + H2O -> ? (substrate of isoform OCT1); Arabidopsis thaliana [Carrie 2015]
- Ygr031w/Imo32 + H2O -> ? (Ygr031w/Imo32 encodes an Oct1 substrate protein with an unusual sequence motif); Saccharomyces cerevisiae [Voegtle 2011]

Metals and ions:
- activated by divalent cations; Rattus norvegicus [Isaya 2004]
- Ca2+ (1 mM, stimulates 2.2fold); Rattus norvegicus [Isaya 1995, Kalousek 1992]
- Ca2+ (stimulates activity); Rattus norvegicus [Teixeira 2013]
- Mg2+ (1 mM, stimulates 4.8fold); Rattus norvegicus [Isaya 1995, Kalousek 1992]
- Mg2+ (stimulates activity); Rattus norvegicus [Teixeira 2013]
- Mn2+ (1 mM, stimulates 4.5fold); Rattus norvegicus [Isaya 1995, Kalousek 1992]
- Mn2+ (stimulates activity); Rattus norvegicus [Teixeira 2013]
- Zn2+ (required); Rattus norvegicus [Teixeira 2013]

Activators (+):
- DTT (activates enzymatic activity up to 0.1 mM); Homo sapiens [Marcondes 2010]

Inhibitors (-):
- no inhibition by NaCl or KCl at concentrations up to 200 mM; Rattus norvegicus [Kalousek 1992]
- no inhibition by peptides lacking the amino-terminal hydrophobic residue, while substitution of such a residue by a polar amino acid causes a 10fold reduction in the efficiency of MIP inhibition; Rattus norvegicus [Isaya 1992a]
- not inhibited by thiorphan, captopril, and JA-2; Homo sapiens [Marcondes 2015]
- 1,10-phenanthroline (total inhibition at 10 mM); Homo sapiens [Marcondes 2010]
- amastatin; Rattus norvegicus [Kalousek 1992]
- bestatin (significant inhibition); Homo sapiens [Marcondes 2010]
- captopril; Homo sapiens [Marcondes 2010]
- Co2+ (1 mM); Rattus norvegicus [Isaya 1995, Kalousek 1992]
- Co2+ (specific strong inhibition); Homo sapiens [Hervouet 2006]
- DTT (inhibits enzymatic activity above to 0.1 mM); Homo sapiens [Marcondes 2010]
- EDTA; Rattus norvegicus [Isaya 1995, Kalousek 1992, Teixeira 2013]
- EDTA (90% inhibitiond by EDTA (10 mM)); Homo sapiens [Marcondes 2010]
- Fe2+ (1 mM); Rattus norvegicus [Isaya 1995, Kalousek 1992]
- iodoacetamide; Rattus norvegicus [Isaya 1995]
- iodoacetic acid; Rattus norvegicus [Isaya 1995]
- JA-2; Homo sapiens [Marcondes 2010]
- leupeptin; Rattus norvegicus [Kalousek 1992]
- N-ethylmaleimide; Rattus norvegicus [Teixeira 2013]
- NEM; Rattus norvegicus [Isaya 1995, Kalousek 1992]
- p-hydroxymercuribenzoate; Rattus norvegicus [Isaya 1995]
- pepstatin; Rattus norvegicus [Kalousek 1992]
- Synthetic peptides; Rattus norvegicus [Isaya 1995]
- Synthetic peptides (corresponding to the intermediate octapeptides of human ornithine transcarbamoylase and of Neurospora cytochrome c reductase Fe/S subunit); Rattus norvegicus [Isaya 1992a]
- thiol-blocking agent; Rattus norvegicus [Isaya 2004]
- Thiol-blocking reagents; Rattus norvegicus [Isaya 1995]
- thiorphan; Homo sapiens [Marcondes 2010]
- Zn2+ (1 mM); Rattus norvegicus [Isaya 1995, Kalousek 1992]

Ki:
- 0.0015 mM for thiorphan (pH 7.4, 37°C); Homo sapiens [Marcondes 2010]
- 0.007 mM for JA-2 (pH 7.4, 37°C); Homo sapiens [Marcondes 2010]
- 0.057 mM for captopril (pH 7.4, 37°C); Homo sapiens [Marcondes 2010]

KM:
- 0.00085 mM for Abz-TTKLKAAK(Dnp)-NH2 (in 50 mM Tris, 100 mM NaCl, pH 8.0, at 25°C); Homo sapiens [Marcondes 2015]
- 0.000941 mM for Abz-FRSGQPLQNKVQLQ-ED(Dnp) (in 50 mM Tris, 100 mM NaCl, pH 8.0, at 25°C); Homo sapiens [Marcondes 2015]
- 0.001 mM for Abz-GFSPFRQ-EDDnp (pH 7.4, 37°C, 0.1 mM DTT); Homo sapiens [Marcondes 2010]
- 0.0011 mM for Abz-IKQSSLLK(Dnp)-NH2 (in 50 mM Tris, 100 mM NaCl, pH 8.0, at 25°C); Homo sapiens [Marcondes 2015]
- 0.0013 mM for Abz-FSSKTTVK(Dnp)-NH2 (in 50 mM Tris, 100 mM NaCl, pH 8.0, at 25°C); Homo sapiens [Marcondes 2015]
- 0.0013 mM for Abz-NLMKKSTK(Dnp)-NH2 (in 50 mM Tris, 100 mM NaCl, pH 8.0, at 25°C); Homo sapiens [Marcondes 2015]
- 0.0018 mM for Abz-VRNFRSGQPLQNKVQ-ED(Dnp) (in 50 mM Tris, 100 mM NaCl, pH 8.0, at 25°C); Homo sapiens [Marcondes 2015]
- 0.0019 mM for Abz-VISSRLEK(Dnp)-NH2 (in 50 mM Tris, 100 mM NaCl, pH 8.0, at 25°C); Homo sapiens [Marcondes 2015]
- 0.0029 mM for Abz-QPLQNKVQ-ED(Dnp) (in 50 mM Tris, 100 mM NaCl, pH 8.0, at 25°C); Homo sapiens [Marcondes 2015]
- 0.0032 mM for Abz-QPLQAKVQ-ED(Dnp) (in 50 mM Tris, 100 mM NaCl, pH 8.0, at 25°C); Homo sapiens [Marcondes 2015]
- 0.0034 mM for Abz-FQTKVAAK(Dnp)-NH2 (in 50 mM Tris, 100 mM NaCl, pH 8.0, at 25°C); Homo sapiens [Marcondes 2015]
- 0.0042 mM for Abz-MTAALKTK(Dnp)-NH2 (in 50 mM Tris, 100 mM NaCl, pH 8.0, at 25°C); Homo sapiens [Marcondes 2015]
- 0.0051 mM for Abz-QPLANKVQ-ED(Dnp) (in 50 mM Tris, 100 mM NaCl, pH 8.0, at 25°C); Homo sapiens [Marcondes 2015]
- 0.0062 mM for Abz-WTTGGKAK(Dnp)-NH2 (in 50 mM Tris, 100 mM NaCl, pH 8.0, at 25°C); Homo sapiens [Marcondes 2015]
- 0.01 mM for Abz-VAAQTKTK(Dnp)-NH2 (in 50 mM Tris, 100 mM NaCl, pH 8.0, at 25°C); Homo sapiens [Marcondes 2015]

kcat:
- 0.0033 s-1 for Abz-WTTGGKAK(Dnp)-NH2 (in 50 mM Tris, 100 mM NaCl, pH 8.0, at 25°C); Homo sapiens [Marcondes 2015]
- 0.028 s-1 for Abz-NLMKKSTK(Dnp)-NH2 (in 50 mM Tris, 100 mM NaCl, pH 8.0, at 25°C); Homo sapiens [Marcondes 2015]
- 0.036 s-1 for Abz-FSSKTTVK(Dnp)-NH2 (in 50 mM Tris, 100 mM NaCl, pH 8.0, at 25°C); Homo sapiens [Marcondes 2015]
- 0.05 s-1 for Abz-VAAQTKTK(Dnp)-NH2 (in 50 mM Tris, 100 mM NaCl, pH 8.0, at 25°C); Homo sapiens [Marcondes 2015]
- 0.055 s-1 for Abz-IKQSSLLK(Dnp)-NH2 (in 50 mM Tris, 100 mM NaCl, pH 8.0, at 25°C); Homo sapiens [Marcondes 2015]
- 0.057 s-1 for Abz-FQTKVAAK(Dnp)-NH2 (in 50 mM Tris, 100 mM NaCl, pH 8.0, at 25°C); Homo sapiens [Marcondes 2015]
- 0.057 s-1 for Abz-QPLANKVQ-ED(Dnp) (in 50 mM Tris, 100 mM NaCl, pH 8.0, at 25°C); Homo sapiens [Marcondes 2015]
- 0.061 s-1 for Abz-QPLQNKVQ-ED(Dnp) (in 50 mM Tris, 100 mM NaCl, pH 8.0, at 25°C); Homo sapiens [Marcondes 2015]
- 0.07 s-1 for Abz-TTKLKAAK(Dnp)-NH2 (in 50 mM Tris, 100 mM NaCl, pH 8.0, at 25°C); Homo sapiens [Marcondes 2015]
- 0.083 s-1 for Abz-VISSRLEK(Dnp)-NH2 (in 50 mM Tris, 100 mM NaCl, pH 8.0, at 25°C); Homo sapiens [Marcondes 2015]
- 0.0943 s-1 for Abz-QPLQAKVQ-ED(Dnp) (in 50 mM Tris, 100 mM NaCl, pH 8.0, at 25°C); Homo sapiens [Marcondes 2015]
- 0.122 s-1 for Abz-FRSGQPLQNKVQLQ-ED(Dnp) (in 50 mM Tris, 100 mM NaCl, pH 8.0, at 25°C); Homo sapiens [Marcondes 2015]
- 0.19 s-1 for Abz-MTAALKTK(Dnp)-NH2 (in 50 mM Tris, 100 mM NaCl, pH 8.0, at 25°C); Homo sapiens [Marcondes 2015]
- 0.223 s-1 for Abz-VRNFRSGQPLQNKVQ-ED(Dnp) (in 50 mM Tris, 100 mM NaCl, pH 8.0, at 25°C); Homo sapiens [Marcondes 2015]

kcat/KM:
- 0.53 mM-1 s-1 for Abz-WTTGGKAK(Dnp)-NH2 (in 50 mM Tris, 100 mM NaCl, pH 8.0, at 25°C); Homo sapiens [Marcondes 2015]
- 11 mM-1 s-1 for Abz-QPLANKVQ-ED(Dnp) (in 50 mM Tris, 100 mM NaCl, pH 8.0, at 25°C); Homo sapiens [Marcondes 2015]
- 124 mM-1 s-1 for Abz-VRNFRSGQPLQNKVQ-ED(Dnp) (in 50 mM Tris, 100 mM NaCl, pH 8.0, at 25°C); Homo sapiens [Marcondes 2015]
- 130 mM-1 s-1 for Abz-FRSGQPLQNKVQLQ-ED(Dnp) (in 50 mM Tris, 100 mM NaCl, pH 8.0, at 25°C); Homo sapiens [Marcondes 2015]
- 17 mM-1 s-1 for Abz-FQTKVAAK(Dnp)-NH2 (in 50 mM Tris, 100 mM NaCl, pH 8.0, at 25°C); Homo sapiens [Marcondes 2015]
- 21 mM-1 s-1 for Abz-QPLQNKVQ-ED(Dnp) (in 50 mM Tris, 100 mM NaCl, pH 8.0, at 25°C); Homo sapiens [Marcondes 2015]
- 22 mM-1 s-1 for Abz-NLMKKSTK(Dnp)-NH2 (in 50 mM Tris, 100 mM NaCl, pH 8.0, at 25°C); Homo sapiens [Marcondes 2015]
- 28 mM-1 s-1 for Abz-FSSKTTVK(Dnp)-NH2 (in 50 mM Tris, 100 mM NaCl, pH 8.0, at 25°C); Homo sapiens [Marcondes 2015]
- 29 mM-1 s-1 for Abz-QPLQAKVQ-ED(Dnp) (in 50 mM Tris, 100 mM NaCl, pH 8.0, at 25°C); Homo sapiens [Marcondes 2015]
- 40 mM-1 s-1 for Abz-GFSPFRQ-EDDnp (pH 7.4, 37°C, 0.1 mM DTT); Homo sapiens [Marcondes 2010]
- 44 mM-1 s-1 for Abz-VISSRLEK(Dnp)-NH2 (in 50 mM Tris, 100 mM NaCl, pH 8.0, at 25°C); Homo sapiens [Marcondes 2015]
- 45 mM-1 s-1 for Abz-MTAALKTK(Dnp)-NH2 (in 50 mM Tris, 100 mM NaCl, pH 8.0, at 25°C); Homo sapiens [Marcondes 2015]
- 5 mM-1 s-1 for Abz-VAAQTKTK(Dnp)-NH2 (in 50 mM Tris, 100 mM NaCl, pH 8.0, at 25°C); Homo sapiens [Marcondes 2015]
- 50 mM-1 s-1 for Abz-IKQSSLLK(Dnp)-NH2 (in 50 mM Tris, 100 mM NaCl, pH 8.0, at 25°C); Homo sapiens [Marcondes 2015]
- 82 mM-1 s-1 for Abz-TTKLKAAK(Dnp)-NH2 (in 50 mM Tris, 100 mM NaCl, pH 8.0, at 25°C); Homo sapiens [Marcondes 2015]

Function:
- malfunction (cleavage of Notch recptor at the S5 site is abolished in MIEP knockout cells); Homo sapiens [Lee 2011]
- malfunction (down-regulation of the putative Trypanosoma brucei mitochondrial intermediate peptidase (MIP) homolog by RNAi renders the cells unable to grow after 48 hours of induction. Ablation of MIP results in the accumulation of the precursor of the trypanosomatid-specific trCOIV protein, the largest nuclear-encoded subunit of the cytochrome c oxidase complex in this flagellate); Trypanosoma brucei [Pena-Diaz 2018]
- physiological function (Notch function can be modulated by MIPEP-mediated cleavage. Results show that S5 site proteolysis represents a novel regulatory component of Notch signaling); Homo sapiens [Lee 2011]
- physiological function (the enzyme plays a role in stabilizing mitochondrial proteins by the removal of single amino acids from mitochondrial processing peptidase-processed proteins); Arabidopsis thaliana [Huang 2015]
- physiological function (the stability of intermediate and mature forms of Oct1 substrate proteins in organello and in vivo is compared. Oct1 cleavage increases the half-life of its substrate proteins, most likely by re-moving destabilizing amino acids at the intermediate's N-terminus. Oct1 converts unstable precursor intermediates generated by mitochondrial processing peptidase (MPP) into stable mature proteins. Oct1 acts as a quality control system for MPP-processed preproteins); Saccharomyces cerevisiae [Voegtle 2011]

Localisation:
- cytoplasm (initially MIP synthesized as a large precursor molecule carrying a mitochondrial leader peptide); Rattus norvegicus [Isaya 2004]
- mitochondrial matrix; Rattus norvegicus [Isaya 1995, Kalousek 1992]
- mitochondrion; Homo sapiens, Saccharomyces cerevisiae, Schizophyllum commune, Rattus norvegicus, Arabidopsis thaliana [Isaya 2004, Hervouet 2006, Teixeira 2013, Carrie 2015, Marcondes 2015, Huang 2015]
- mitochondrion (after import of MIP in mitochondrion, processing of the precursor to the mature form by MPP); Rattus norvegicus [Isaya 2004]
- mitochondrion (the enzyme displays an exclusively mitochondrial localization); Trypanosoma brucei [Pena-Diaz 2018]
- nucleus (encoding of MIP); Rattus norvegicus [Isaya 2004]

Source tissue:
- heart; Homo sapiens [Isaya 2004]
- HeLa cell; Homo sapiens [Lee 2011]
- liver; Rattus norvegicus [Isaya 1992a, Isaya 1992b, Isaya 1995, Kalousek 1992, Isaya 2004, Teixeira 2013]
- procyclic form; Trypanosoma brucei [Pena-Diaz 2018]
- seedling; Arabidopsis thaliana [Carrie 2015]
- skeletal muscle; Homo sapiens [Isaya 2004]

Variants:
- disruption of the mouse MIP gene results in early embryonic lethality; Mus musculus [Isaya 2004]
- when MIP is genetically inactivated, the protein is no longer processed to the mature form, resulting in a complex respiratory-deficient phenotype with loss of mtDNA; Saccharomyces cerevisiae [Isaya 2004]

Subunits:
- x * 75000, SDS-PAGE; Rattus norvegicus [Teixeira 2013]
- monomer; Homo sapiens, Rattus norvegicus, Saccharomyces cerevisiae, Schizophyllum commune [Isaya 2004]
- monomer (1 * 75000, SDS-PAGE); Rattus norvegicus, Homo sapiens [Isaya 1995, Kalousek 1992, Marcondes 2015]

Molecular weight:
- 74470 Da (rat, calculation from amino acid sequence); Rattus norvegicus [Isaya 1992b]
- 75000 Da; Homo sapiens, Rattus norvegicus [Isaya 2004]
- 75000 Da (1 * 75000, SDS-PAGE); Rattus norvegicus, Homo sapiens [Isaya 1995, Marcondes 2015]
- 75000 Da (rat, gel filtration); Rattus norvegicus [Kalousek 1992]
- 75000 Da (x * 75000, SDS-PAGE); Rattus norvegicus [Teixeira 2013]
- 78640 Da (mass spectroscopy); Homo sapiens [Marcondes 2010]
- 80000 Da; Saccharomyces cerevisiae, Schizophyllum commune [Isaya 2004]

pH optimum:
- 6.6-8.9; Rattus norvegicus [Isaya 1995, Kalousek 1992]
- 7.4 (assay at); Homo sapiens [Marcondes 2010]

pH range:
- 6.6-8.9; Rattus norvegicus [Teixeira 2013]

Temperature optimum:
- 27 °C (assay at); Rattus norvegicus [Isaya 1992a]
- 37 °C (assay at); Homo sapiens [Marcondes 2010]

Storage:
- -70°C, stable for at least 6 months; Rattus norvegicus [Isaya 1995, Kalousek 1992]

Cloning:
- cloned into vector pG-3; Saccharomyces cerevisiae [Isaya 2004]
- expressed in Escherichia coli as a His-tagged fusion protein; Homo sapiens [Marcondes 2010]
- expressed in Escherichia coli BL21 (DE3) pLysS cells; Homo sapiens [Marcondes 2015]
- expressed in Saccharomyces cerevisiae; Homo sapiens, Rattus norvegicus, Schizophyllum commune [Isaya 2004]

Purification:
- affinity chromatography using Ni-Sepharose resin and ion exchange chromatography with a Hi-trap resource Q column; Homo sapiens [Marcondes 2010]
- affinity purified; Saccharomyces cerevisiae [Isaya 2004]
- Ni-Sepharose column chromatography and Resource Q column chromatography; Homo sapiens [Marcondes 2015]
- purified 2250fold to homogeneity; Rattus norvegicus [Isaya 2004]
- recombinant MIPEP protein is purified from baculovirus-infected Sf9 cells; Homo sapiens [Lee 2011]

Application:
- MIP stimulates iron uptake by mitochondria; Saccharomyces cerevisiae [Isaya 2004]

Names used:
- At1g09300; Arabidopsis thaliana [Huang 2015]
- hMIP; Homo sapiens [Marcondes 2010]
- Icp55; Arabidopsis thaliana [Huang 2015]
- Icp55 (isoform); Arabidopsis thaliana [Carrie 2015]
- MIP; Mus musculus, Homo sapiens, Rattus norvegicus, Saccharomyces cerevisiae, Schizophyllum commune, Arabidopsis thaliana, Trypanosoma brucei [Isaya 2004, Hervouet 2006, Teixeira 2013, Carrie 2015, Marcondes 2015, Pena-Diaz 2018]
- MIP1; Saccharomyces cerevisiae [Isaya 2004]
- MIPEP; Homo sapiens [Lee 2011]
- mitochondrial intermediate peptidase; Homo sapiens [Marcondes 2010, Lee 2011]
- mitochondrial intermediate peptidase (putative homologue of the Schizophyllum commune mitochondrial intermediate peptidase gene detected); Amylostereum areolatum [van der Nest 2008]
- OCT1; Saccharomyces cerevisiae, Rattus norvegicus [Isaya 2004, Voegtle 2011, Teixeira 2013]
- OCT1 (isoform); Arabidopsis thaliana [Carrie 2015]
- octapeptidyl aminopeptidase 1; Rattus norvegicus [Teixeira 2013]

References:
[Isaya 1992a] Isaya, G.; Kalousek, F.; Rosenberg, L.E. Amino-terminal octapeptides function as recognition signals for the mitochondrial intermediate peptidase (1992), J. Biol. Chem., 267, 7904-7910.
[Isaya 1992b] Isaya, G.; Kalousek, F.; Rosenberg, L.E. Sequence analysis of rat mitochondrial intermediate peptidase: similarity to zinc metallopeptidases and to a putative yeast homologue (1992), Proc. Natl. Acad. Sci. USA, 89, 8317-8321.
[Isaya 1994] Isaya, G.; Miklos, D.; Rollins, R.A. MIP1, a new yeast gene homologous to the rat mitochondrial intermediate peptidase gene, is required for oxidative metabolism in Saccharomyces cerevisiae (1994), Mol. Cell. Biol., 14, 5603-5616.
[Isaya 1995] Isaya, G.; Kalousek, F. Mitochondrial intermediate peptidase (1995), Methods Enzymol., 248, 556-567.
[Kalousek 1992] Kalousek, F.; Isaya, G.; Rosenberg, L.E. Rat liver mitochondrial intermediate peptidase (MIP): purification and initial characterization (1992), EMBO J., 11, 2803-2809.
[Branda 1995] Branda, S.S.; Isaya, G. Prediction and identification of new natural substrates of the yeast mitochondrial intermediate peptidase (1995), J. Biol. Chem., 270, 27366-27373.
[Isaya 2004] Isaya, G. Mitochondrial intermediate peptidase (2004), Handbook Of Proteolytic Enzymes(Barrett,A. J. ,Rawlings,N. D. ,Woessner,J. F. ,Eds. )Academic Press, 1, 366-369.
[Hervouet 2006] Hervouet, E.; Pecina, P.; Demont, J.; Vojtiskova, A.; Simonnet, H.; Houstek, J.; Godinot, C. Inhibition of cytochrome c oxidase subunit 4 precursor processing by the hypoxia mimic cobalt chloride (2006), Biochem. Biophys. Res. Commun., 344, 1086-1093.
[van der Nest 2008] van der Nest, M.A.; Slippers, B.; Stenlid, J.; Wilken, P.M.; Vasaitis, R.; Wingfield, M.J.; Wingfield, B.D. Characterization of the systems governing sexual and self-recognition in the white rot homobasidiomycete Amylostereum areolatum (2008), Curr. Genet., 53, 323-336.
[Marcondes 2010] Marcondes, M.; Torquato, R.; Assis, D.; Juliano, M.; Hayashi, M.; Oliveira, V. Mitochondrial intermediate peptidase: Expression in Escherichia coli and improvement of its enzymatic activity detection with FRET substrates (2010), Biochem. Biophys. Res. Commun., 391, 123-128.
[Lee 2011] Lee, S.F.; Srinivasan, B.; Sephton, C.F.; Dries, D.R.; Wang, B.; Yu, C.; Wang, Y.; Dewey, C.M.; Shah, S.; Jiang, J.; Yu, G. Gamma-secretase-regulated proteolysis of the Notch receptor by mitochondrial intermediate peptidase (2011), J. Biol. Chem., 286, 27447-27453.
[Voegtle 2011] Voegtle, F.N.; Prinz, C.; Kellermann, J.; Lottspeich, F.; Pfanner, N.; Meisinger, C. Mitochondrial protein turnover: role of the precursor intermediate peptidase Oct1 in protein stabilization (2011), Mol. Biol. Cell, 22, 2135-2143.
[Teixeira 2013] Teixeira, P.; Glaser, E. Processing peptidases in mitochondria and chloroplasts (2013), Biochim. Biophys. Acta, 1833, 360-370.
[Carrie 2015] Carrie, C.; Venne, A.; Zahedi, R.; Soll, J. Identification of cleavage sites and substrate proteins for two mitochondrial intermediate peptidases in Arabidopsis thaliana (2015), J. Exp. Bot., 66, 2691-2708.
[Marcondes 2015] Marcondes, M.F.; Alves, F.M.; Assis, D.M.; Hirata, I.Y.; Juliano, L.; Oliveira, V.; Juliano, M.A. Substrate specificity of mitochondrial intermediate peptidase analysed by a support-bound peptide library (2015), FEBS open bio, 5, 429-436 .
[Huang 2015] Huang, S.; Nelson, C.J.; Li, L.; Taylor, N.L.; Stroeher, E.; Peteriet, J.; Millar, A.H. Intermediate claevage peptidase55 modifies enzyme amino termini and alters protein stability in Arabidopsis mitochondria (2015), Plant Physiol., 168, 415-427 .
[Pena-Diaz 2018] Pena-Diaz, P.; Mach, J.; Kriegova, E.; Poliak, P.; Tachezy, J.; Lukes, J. Trypanosomal mitochondrial intermediate peptidase does not behave as a classical mitochondrial processing peptidase (2018), PLoS ONE, 13, e0196474 .